BioModels MODEL0403928902: Nutsch2005_phototaxis_noncyc_repellent_light (part 2 of 6)

Publication: PMID 17708428

A quantitative model of the switch cycle of an archaeal flagellar motor and its sensory control, Nutsch et al, Biophys. J. 2005 ( 16192281 ) and del Rosario et al, IET Syst. Biol. 2007 ( 17708428 ). This is the non-cyclic model for spontaneous simulations used in creating Figure 5C of del Rosario 2007. The value plotted in the figure is ks*A_43(t)/max(ks*A_43(t)), where ks is a model parameter. In the figure, the asymmetric model with 10% and 50% increase in parameter R_cw are compared with data for spontaneous, repellent and attractant stimuli.
There are 5 SBML models provided:
spontaneous simulations (all light parameters Iuv, Ibl and Ior are zero)
repellent dark (sensor via SRII but with Ibl = 0)
repellent light (sensor via SRII)
attractant dark (sensor via SRI but with Iuv=Ior=0)
attractant light (sensor via SRI)
The 5 SBML files are "symmetric" models since the parameters in the clockwise and counter-clockwise directions are equal. For the asymmetric simulations in Figure 5c, parameter R_cw must be increased 10% and 50%.
We provide the following Matlab code to plot figure 5c using the Systems Biology Toolbox:
---- begining of Matlab code
myodeoptions = odeset('AbsTol', 1e-10, 'RelTol', 1e-8);
dark1 = linspace(0, 2, 1000);
lighton = linspace(2, 2+0.02, 100);
dark2 = linspace(2+0.02, 60, 1000);
%for spontaneous, no need to separate since all dark
tspan = [dark1,lighton(2:end),dark2(2:end)];
sbmodspont = SBmodel('Nutsch2005_phototaxis_noncyc_spont.xml');
sbmodrepdark = SBmodel('Nutsch2005_phototaxis_noncyc_rep_dark.xml');
sbmodreplight = SBmodel('Nutsch2005_phototaxis_noncyc_rep_light.xml');
sbmodattdark = SBmodel('Nutsch2005_phototaxis_noncyc_att_dark.xml');
sbmodattlight = SBmodel('Nutsch2005_phototaxis_noncyc_att_light.xml');
R_cw_nominal = SBparameters(sbmodspont, 'R_cw');
R_cw_10inc = R_cw_nominal + 0.1*R_cw_nominal;
R_cw_50inc = R_cw_nominal + 0.5*R_cw_nominal;
sbmodspont10 = SBparameters(sbmodspont, 'R_cw', R_cw_10inc);
sbmodspont50 = SBparameters(sbmodspont, 'R_cw', R_cw_50inc);
clear sbmodspont
sbmodrepdark10 = SBparameters(sbmodrepdark, 'R_cw', R_cw_10inc);
sbmodreplight10 = SBparameters(sbmodreplight, 'R_cw', R_cw_10inc);
sbmodrepdark50 = SBparameters(sbmodrepdark, 'R_cw', R_cw_50inc);
sbmodreplight50 = SBparameters(sbmodreplight, 'R_cw', R_cw_50inc);
clear sbmodrepdark sbmodreplight
sbmodattdark10 = SBparameters(sbmodattdark, 'R_cw', R_cw_10inc);
sbmodattlight10 = SBparameters(sbmodattlight, 'R_cw', R_cw_10inc);
sbmodattdark50 = SBparameters(sbmodattdark, 'R_cw', R_cw_50inc);
sbmodattlight50 = SBparameters(sbmodattlight, 'R_cw', R_cw_50inc);
clear sbmodattdark sbmodattlight
%Asymmetric Spontaneous Simulations, 10% increase in parameter R_cw
sboutput_spont_Rcw10 = SBsimulate(sbmodspont10, 'ode15s', tspan, [], myodeoptions);
%Asymmetric Spontaneous Simulations, 50% increase in parameter R_cw
sboutput_spont_Rcw50 = SBsimulate(sbmodspont50, 'ode15s', tspan, [], myodeoptions);
%Asymmetric Repellent Simulations, 10% increase in parameter R_cw
sboutput_rep_dark1_Rcw10 = SBsimulate(sbmodrepdark10, 'ode15s', dark1, [], myodeoptions);
initcondafterdark1 = sboutput_rep_dark1_Rcw10.statevalues(end,:);
sboutput_rep_light_Rcw10 = SBsimulate(sbmodreplight10, 'ode15s', lighton, initcondafterdark1, myodeoptions);
initcondafterlight = sboutput_rep_light_Rcw10.statevalues(end,:);
sboutput_rep_dark2_Rcw10 = SBsimulate(sbmodrepdark10, 'ode15s', dark2, initcondafterlight, myodeoptions);
%Asymmetric Repellent Simulations, 50% increase in parmaeter R_cw
sboutput_rep_dark1_Rcw50 = SBsimulate(sbmodrepdark50, 'ode15s', dark1, [], myodeoptions);
initcondafterdark1 = sboutput_rep_dark1_Rcw50.statevalues(end,:);
sboutput_rep_light_Rcw50 = SBsimulate(sbmodreplight50, 'ode15s', lighton, initcondafterdark1, myodeoptions);
initcondafterlight = sboutput_rep_light_Rcw50.statevalues(end,:);
sboutput_rep_dark2_Rcw50 = SBsimulate(sbmodrepdark50, 'ode15s', dark2, initcondafterlight, myodeoptions);
%Asymmetric Attractant Simulations, 10% increase in parameter R_cw
sboutput_att_dark1_Rcw10 = SBsimulate(sbmodattdark10, 'ode15s', dark1, [], myodeoptions);
initcondafterdark1 = sboutput_att_dark1_Rcw10.statevalues(end,:);
sboutput_att_light_Rcw10 = SBsimulate(sbmodattlight10, 'ode15s', lighton, initcondafterdark1, myodeoptions);
initcondafterlight = sboutput_att_light_Rcw10.statevalues(end,:);
sboutput_att_dark2_Rcw10 = SBsimulate(sbmodattdark10, 'ode15s', dark2, initcondafterlight, myodeoptions);
%Asymmetric Attractant Simulations, 50% increase in parameter R_cw
sboutput_att_dark1_Rcw50 = SBsimulate(sbmodattdark50, 'ode15s', dark1, [], myodeoptions);
initcondafterdark1 = sboutput_att_dark1_Rcw50.statevalues(end,:);
sboutput_att_light_Rcw50 = SBsimulate(sbmodattlight50, 'ode15s', lighton, initcondafterdark1, myodeoptions);
initcondafterlight = sboutput_att_light_Rcw50.statevalues(end,:);
sboutput_att_dark2_Rcw50 = SBsimulate(sbmodattdark50, 'ode15s', dark2, initcondafterlight, myodeoptions);
A44cwindex = stateindexSB(sbmodspont10, 'A_cw43');
A44ccwindex = stateindexSB(sbmodspont10, 'A_ccw43');
ks_cw = SBparameters(sbmodspont10, 'ks_cw');
ks_cc = SBparameters(sbmodspont10, 'ks_cc');
yfig5cspontRcw10 = (sboutput_spont_Rcw10.statevalues(:, A44cwindex)*ks_cw + sboutput_spont_Rcw10.statevalues(:, A44ccwindex)*ks_cc) / ...
max(sboutput_spont_Rcw10.statevalues(:, A44cwindex)*ks_cw + sboutput_spont_Rcw10.statevalues(:, A44ccwindex)*ks_cc);
yfig5cspontRcw50 = (sboutput_spont_Rcw50.statevalues(:, A44cwindex)*ks_cw + sboutput_spont_Rcw50.statevalues(:, A44ccwindex)*ks_cc) / ...
max(sboutput_spont_Rcw50.statevalues(:, A44cwindex)*ks_cw + sboutput_spont_Rcw50.statevalues(:, A44ccwindex)*ks_cc);
A44cwindex = stateindexSB(sbmodrepdark10, 'A_cw43');
A44ccwindex = stateindexSB(sbmodrepdark10, 'A_ccw43');
ks_cw = SBparameters(sbmodrepdark10, 'ks_cw');
ks_cc = SBparameters(sbmodrepdark10, 'ks_cc');
tfig5crepRcw10 = [sboutput_rep_dark1_Rcw10.time(:)', sboutput_rep_light_Rcw10.time(:)', sboutput_rep_dark2_Rcw10.time(:)'];
A44cwrepRcw10 = [sboutput_rep_dark1_Rcw10.statevalues(:, A44cwindex);
sboutput_rep_light_Rcw10.statevalues(:, A44cwindex);
sboutput_rep_dark2_Rcw10.statevalues(:, A44cwindex)];
A44ccwrepRcw10 = [sboutput_rep_dark1_Rcw10.statevalues(:, A44ccwindex);
sboutput_rep_light_Rcw10.statevalues(:, A44ccwindex);
sboutput_rep_dark2_Rcw10.statevalues(:, A44ccwindex)];
yfig5crepRcw10 = (A44cwrepRcw10*ks_cw + A44ccwrepRcw10*ks_cc) / ...
max(A44cwrepRcw10*ks_cw + A44ccwrepRcw10*ks_cc);
tfig5crepRcw50 = [sboutput_rep_dark1_Rcw50.time(:)', sboutput_rep_light_Rcw50.time(:)', sboutput_rep_dark2_Rcw50.time(:)'];
A44cwrepRcw50 = [sboutput_rep_dark1_Rcw50.statevalues(:, A44cwindex);
sboutput_rep_light_Rcw50.statevalues(:, A44cwindex);
sboutput_rep_dark2_Rcw50.statevalues(:, A44cwindex)];
A44ccwrepRcw50 = [sboutput_rep_dark1_Rcw50.statevalues(:, A44ccwindex);
sboutput_rep_light_Rcw50.statevalues(:, A44ccwindex);
sboutput_rep_dark2_Rcw50.statevalues(:, A44ccwindex)];
yfig5crepRcw50 = (A44cwrepRcw50*ks_cw + A44ccwrepRcw50*ks_cc) / ...
max(A44cwrepRcw50*ks_cw + A44ccwrepRcw50*ks_cc);
A44cwindex = stateindexSB(sbmodattdark10, 'A_cw43');
A44ccwindex = stateindexSB(sbmodattdark10, 'A_ccw43');
ks_cw = SBparameters(sbmodattdark10, 'ks_cw');
ks_cc = SBparameters(sbmodattdark10, 'ks_cc');
tfig5cattRcw10 = [sboutput_att_dark1_Rcw10.time(:)', sboutput_att_light_Rcw10.time(:)', sboutput_att_dark2_Rcw10.time(:)'];
A44cwattRcw10 = [sboutput_att_dark1_Rcw10.statevalues(:, A44cwindex);
sboutput_att_light_Rcw10.statevalues(:, A44cwindex);
sboutput_att_dark2_Rcw10.statevalues(:, A44cwindex)];
A44ccwattRcw10 = [sboutput_att_dark1_Rcw10.statevalues(:, A44ccwindex);
sboutput_att_light_Rcw10.statevalues(:, A44ccwindex);
sboutput_att_dark2_Rcw10.statevalues(:, A44ccwindex)];
yfig5cattRcw10 = (A44cwattRcw10*ks_cw + A44ccwattRcw10*ks_cc) / ...
max(A44cwattRcw10*ks_cw + A44ccwattRcw10*ks_cc);
tfig5cattRcw50 = [sboutput_att_dark1_Rcw50.time(:)', sboutput_att_light_Rcw50.time(:)', sboutput_att_dark2_Rcw50.time(:)'];
A44cwattRcw50 = [sboutput_att_dark1_Rcw50.statevalues(:, A44cwindex);
sboutput_att_light_Rcw50.statevalues(:, A44cwindex);
sboutput_att_dark2_Rcw50.statevalues(:, A44cwindex)];
A44ccwattRcw50 = [sboutput_att_dark1_Rcw50.statevalues(:, A44ccwindex);
sboutput_att_light_Rcw50.statevalues(:, A44ccwindex);
sboutput_att_dark2_Rcw50.statevalues(:, A44ccwindex)];
yfig5cattRcw50 = (A44cwattRcw50*ks_cw + A44ccwattRcw50*ks_cc) / ...
max(A44cwattRcw50*ks_cw + A44ccwattRcw50*ks_cc);
figure
plot(tfig5crepRcw10, yfig5crepRcw10, 'y', 'linewidth', 2)
hold on
plot(tfig5crepRcw50, yfig5crepRcw50, 'k')
legend('R_{cw} increased 10%', 'R_{cw} increased 50%')
plot(sboutput_spont_Rcw10.time, yfig5cspontRcw10, 'y', 'linewidth', 2)
plot(sboutput_spont_Rcw50.time, yfig5cspontRcw50, 'k')
plot(tfig5cattRcw10, yfig5cattRcw10, 'y', 'linewidth', 2)
plot(tfig5cattRcw50, yfig5cattRcw50, 'k')
grid on
myaxis = axis; axis([0 60 0 1.2])
text(1, 1.1, 'repellent'); text(10, 1.1, 'spontaneous'); text(25, 1.1, 'attractant')
xlabel('time, s'); y

73. R_cw36ass: R_cw36 => R_cw37
   modifier: CheYP_cw (raises the rate)
   rate = CheYP_cw * R_cw36 * (44 - 36) * kassR_cw
   with kassR_cw = 0.5341
74. R_ccw36ass: R_ccw36 => R_ccw37
   modifier: CheYP_ccw (raises the rate)
   rate = CheYP_ccw * R_ccw36 * (44 - 36) * kassR_cc
   with kassR_cc = 0.5341
75. R_cw37ass: R_cw37 => R_cw38
   modifier: CheYP_cw (raises the rate)
   rate = CheYP_cw * R_cw37 * (44 - 37) * kassR_cw
   with kassR_cw = 0.5341
76. R_ccw37ass: R_ccw37 => R_ccw38
   modifier: CheYP_ccw (raises the rate)
   rate = CheYP_ccw * R_ccw37 * (44 - 37) * kassR_cc
   with kassR_cc = 0.5341
77. R_cw38ass: R_cw38 => R_cw39
   modifier: CheYP_cw (raises the rate)
   rate = CheYP_cw * R_cw38 * (44 - 38) * kassR_cw
   with kassR_cw = 0.5341
78. R_ccw38ass: R_ccw38 => R_ccw39
   modifier: CheYP_ccw (raises the rate)
   rate = CheYP_ccw * R_ccw38 * (44 - 38) * kassR_cc
   with kassR_cc = 0.5341
79. R_cw39ass: R_cw39 => R_cw40
   modifier: CheYP_cw (raises the rate)
   rate = CheYP_cw * R_cw39 * (44 - 39) * kassR_cw
   with kassR_cw = 0.5341
80. R_ccw39ass: R_ccw39 => R_ccw40
   modifier: CheYP_ccw (raises the rate)
   rate = CheYP_ccw * R_ccw39 * (44 - 39) * kassR_cc
   with kassR_cc = 0.5341
81. R_cw40ass: R_cw40 => R_cw41
   modifier: CheYP_cw (raises the rate)
   rate = CheYP_cw * R_cw40 * (44 - 40) * kassR_cw
   with kassR_cw = 0.5341
82. R_ccw40ass: R_ccw40 => R_ccw41
   modifier: CheYP_ccw (raises the rate)
   rate = CheYP_ccw * R_ccw40 * (44 - 40) * kassR_cc
   with kassR_cc = 0.5341
83. R_cw41ass: R_cw41 => R_cw42
   modifier: CheYP_cw (raises the rate)
   rate = CheYP_cw * R_cw41 * (44 - 41) * kassR_cw
   with kassR_cw = 0.5341
84. R_ccw41ass: R_ccw41 => R_ccw42
   modifier: CheYP_ccw (raises the rate)
   rate = CheYP_ccw * R_ccw41 * (44 - 41) * kassR_cc
   with kassR_cc = 0.5341
85. R_cw42ass: R_cw42 => R_cw43
   modifier: CheYP_cw (raises the rate)
   rate = CheYP_cw * R_cw42 * (44 - 42) * kassR_cw
   with kassR_cw = 0.5341
86. R_ccw42ass: R_ccw42 => R_ccw43
   modifier: CheYP_ccw (raises the rate)
   rate = CheYP_ccw * R_ccw42 * (44 - 42) * kassR_cc
   with kassR_cc = 0.5341
87. R_cw43ass: R_cw43 => R_cw44
   modifier: CheYP_cw (raises the rate)
   rate = CheYP_cw * R_cw43 * (44 - 43) * kassR_cw
   with kassR_cw = 0.5341
88. R_ccw43ass: R_ccw43 => R_ccw44
   modifier: CheYP_ccw (raises the rate)
   rate = CheYP_ccw * R_ccw43 * (44 - 43) * kassR_cc
   with kassR_cc = 0.5341
89. R_cw1diss: R_cw1 => R_cw0
   rate = R_cw1 * 1 * kdissR_cw
   with kdissR_cw = 0.9314
90. R_ccw1diss: R_ccw1 => R_ccw0
   rate = R_ccw1 * 1 * kdissR_cc
   with kdissR_cc = 0.9314
91. R_cw2diss: R_cw2 => R_cw1
   rate = R_cw2 * 2 * kdissR_cw
   with kdissR_cw = 0.9314
92. R_ccw2diss: R_ccw2 => R_ccw1
   rate = R_ccw2 * 2 * kdissR_cc
   with kdissR_cc = 0.9314
93. R_cw3diss: R_cw3 => R_cw2
   rate = R_cw3 * 3 * kdissR_cw
   with kdissR_cw = 0.9314
94. R_ccw3diss: R_ccw3 => R_ccw2
   rate = R_ccw3 * 3 * kdissR_cc
   with kdissR_cc = 0.9314
95. R_cw4diss: R_cw4 => R_cw3
   rate = R_cw4 * 4 * kdissR_cw
   with kdissR_cw = 0.9314
96. R_ccw4diss: R_ccw4 => R_ccw3
   rate = R_ccw4 * 4 * kdissR_cc
   with kdissR_cc = 0.9314
97. R_cw5diss: R_cw5 => R_cw4
   rate = R_cw5 * 5 * kdissR_cw
   with kdissR_cw = 0.9314
98. R_ccw5diss: R_ccw5 => R_ccw4
   rate = R_ccw5 * 5 * kdissR_cc
   with kdissR_cc = 0.9314
99. R_cw6diss: R_cw6 => R_cw5
   rate = R_cw6 * 6 * kdissR_cw
   with kdissR_cw = 0.9314
100. R_ccw6diss: R_ccw6 => R_ccw5
   rate = R_ccw6 * 6 * kdissR_cc
   with kdissR_cc = 0.9314
101. R_cw7diss: R_cw7 => R_cw6
   rate = R_cw7 * 7 * kdissR_cw
   with kdissR_cw = 0.9314
102. R_ccw7diss: R_ccw7 => R_ccw6
   rate = R_ccw7 * 7 * kdissR_cc
   with kdissR_cc = 0.9314
103. R_cw8diss: R_cw8 => R_cw7
   rate = R_cw8 * 8 * kdissR_cw
   with kdissR_cw = 0.9314
104. R_ccw8diss: R_ccw8 => R_ccw7
   rate = R_ccw8 * 8 * kdissR_cc
   with kdissR_cc = 0.9314
105. R_cw9diss: R_cw9 => R_cw8
   rate = R_cw9 * 9 * kdissR_cw
   with kdissR_cw = 0.9314
106. R_ccw9diss: R_ccw9 => R_ccw8
   rate = R_ccw9 * 9 * kdissR_cc
   with kdissR_cc = 0.9314
107. R_cw10diss: R_cw10 => R_cw9
   rate = R_cw10 * 10 * kdissR_cw
   with kdissR_cw = 0.9314
108. R_ccw10diss: R_ccw10 => R_ccw9
   rate = R_ccw10 * 10 * kdissR_cc
   with kdissR_cc = 0.9314
109. R_cw11diss: R_cw11 => R_cw10
   rate = R_cw11 * 11 * kdissR_cw
   with kdissR_cw = 0.9314
110. R_ccw11diss: R_ccw11 => R_ccw10
   rate = R_ccw11 * 11 * kdissR_cc
   with kdissR_cc = 0.9314
111. R_cw12diss: R_cw12 => R_cw11
   rate = R_cw12 * 12 * kdissR_cw
   with kdissR_cw = 0.9314
112. R_ccw12diss: R_ccw12 => R_ccw11
   rate = R_ccw12 * 12 * kdissR_cc
   with kdissR_cc = 0.9314
113. R_cw13diss: R_cw13 => R_cw12
   rate = R_cw13 * 13 * kdissR_cw
   with kdissR_cw = 0.9314
114. R_ccw13diss: R_ccw13 => R_ccw12
   rate = R_ccw13 * 13 * kdissR_cc
   with kdissR_cc = 0.9314
115. R_cw14diss: R_cw14 => R_cw13
   rate = R_cw14 * 14 * kdissR_cw
   with kdissR_cw = 0.9314
116. R_ccw14diss: R_ccw14 => R_ccw13
   rate = R_ccw14 * 14 * kdissR_cc
   with kdissR_cc = 0.9314
117. R_cw15diss: R_cw15 => R_cw14
   rate = R_cw15 * 15 * kdissR_cw
   with kdissR_cw = 0.9314
118. R_ccw15diss: R_ccw15 => R_ccw14
   rate = R_ccw15 * 15 * kdissR_cc
   with kdissR_cc = 0.9314
119. R_cw16diss: R_cw16 => R_cw15
   rate = R_cw16 * 16 * kdissR_cw
   with kdissR_cw = 0.9314
120. R_ccw16diss: R_ccw16 => R_ccw15
   rate = R_ccw16 * 16 * kdissR_cc
   with kdissR_cc = 0.9314
121. R_cw17diss: R_cw17 => R_cw16
   rate = R_cw17 * 17 * kdissR_cw
   with kdissR_cw = 0.9314
122. R_ccw17diss: R_ccw17 => R_ccw16
   rate = R_ccw17 * 17 * kdissR_cc
   with kdissR_cc = 0.9314
123. R_cw18diss: R_cw18 => R_cw17
   rate = R_cw18 * 18 * kdissR_cw
   with kdissR_cw = 0.9314
124. R_ccw18diss: R_ccw18 => R_ccw17
   rate = R_ccw18 * 18 * kdissR_cc
   with kdissR_cc = 0.9314
125. R_cw19diss: R_cw19 => R_cw18
   rate = R_cw19 * 19 * kdissR_cw
   with kdissR_cw = 0.9314
126. R_ccw19diss: R_ccw19 => R_ccw18
   rate = R_ccw19 * 19 * kdissR_cc
   with kdissR_cc = 0.9314
127. R_cw20diss: R_cw20 => R_cw19
   rate = R_cw20 * 20 * kdissR_cw
   with kdissR_cw = 0.9314
128. R_ccw20diss: R_ccw20 => R_ccw19
   rate = R_ccw20 * 20 * kdissR_cc
   with kdissR_cc = 0.9314
129. R_cw21diss: R_cw21 => R_cw20
   rate = R_cw21 * 21 * kdissR_cw
   with kdissR_cw = 0.9314
130. R_ccw21diss: R_ccw21 => R_ccw20
   rate = R_ccw21 * 21 * kdissR_cc
   with kdissR_cc = 0.9314
131. R_cw22diss: R_cw22 => R_cw21
   rate = R_cw22 * 22 * kdissR_cw
   with kdissR_cw = 0.9314
132. R_ccw22diss: R_ccw22 => R_ccw21
   rate = R_ccw22 * 22 * kdissR_cc
   with kdissR_cc = 0.9314
133. R_cw23diss: R_cw23 => R_cw22
   rate = R_cw23 * 23 * kdissR_cw
   with kdissR_cw = 0.9314
134. R_ccw23diss: R_ccw23 => R_ccw22
   rate = R_ccw23 * 23 * kdissR_cc
   with kdissR_cc = 0.9314
135. R_cw24diss: R_cw24 => R_cw23
   rate = R_cw24 * 24 * kdissR_cw
   with kdissR_cw = 0.9314
136. R_ccw24diss: R_ccw24 => R_ccw23
   rate = R_ccw24 * 24 * kdissR_cc
   with kdissR_cc = 0.9314
137. R_cw25diss: R_cw25 => R_cw24
   rate = R_cw25 * 25 * kdissR_cw
   with kdissR_cw = 0.9314
138. R_ccw25diss: R_ccw25 => R_ccw24
   rate = R_ccw25 * 25 * kdissR_cc
   with kdissR_cc = 0.9314
139. R_cw26diss: R_cw26 => R_cw25
   rate = R_cw26 * 26 * kdissR_cw
   with kdissR_cw = 0.9314
140. R_ccw26diss: R_ccw26 => R_ccw25
   rate = R_ccw26 * 26 * kdissR_cc
   with kdissR_cc = 0.9314
141. R_cw27diss: R_cw27 => R_cw26
   rate = R_cw27 * 27 * kdissR_cw
   with kdissR_cw = 0.9314
142. R_ccw27diss: R_ccw27 => R_ccw26
   rate = R_ccw27 * 27 * kdissR_cc
   with kdissR_cc = 0.9314
143. R_cw28diss: R_cw28 => R_cw27
   rate = R_cw28 * 28 * kdissR_cw
   with kdissR_cw = 0.9314
144. R_ccw28diss: R_ccw28 => R_ccw27
   rate = R_ccw28 * 28 * kdissR_cc
   with kdissR_cc = 0.9314
145. R_cw29diss: R_cw29 => R_cw28
   rate = R_cw29 * 29 * kdissR_cw
   with kdissR_cw = 0.9314
146. R_ccw29diss: R_ccw29 => R_ccw28
   rate = R_ccw29 * 29 * kdissR_cc
   with kdissR_cc = 0.9314
147. R_cw30diss: R_cw30 => R_cw29
   rate = R_cw30 * 30 * kdissR_cw
   with kdissR_cw = 0.9314
148. R_ccw30diss: R_ccw30 => R_ccw29
   rate = R_ccw30 * 30 * kdissR_cc
   with kdissR_cc = 0.9314
149. R_cw31diss: R_cw31 => R_cw30
   rate = R_cw31 * 31 * kdissR_cw
   with kdissR_cw = 0.9314
150. R_ccw31diss: R_ccw31 => R_ccw30
   rate = R_ccw31 * 31 * kdissR_cc
   with kdissR_cc = 0.9314
151. R_cw32diss: R_cw32 => R_cw31
   rate = R_cw32 * 32 * kdissR_cw
   with kdissR_cw = 0.9314
152. R_ccw32diss: R_ccw32 => R_ccw31
   rate = R_ccw32 * 32 * kdissR_cc
   with kdissR_cc = 0.9314
153. R_cw33diss: R_cw33 => R_cw32
   rate = R_cw33 * 33 * kdissR_cw
   with kdissR_cw = 0.9314
154. R_ccw33diss: R_ccw33 => R_ccw32
   rate = R_ccw33 * 33 * kdissR_cc
   with kdissR_cc = 0.9314
155. R_cw34diss: R_cw34 => R_cw33
   rate = R_cw34 * 34 * kdissR_cw
   with kdissR_cw = 0.9314
156. R_ccw34diss: R_ccw34 => R_ccw33
   rate = R_ccw34 * 34 * kdissR_cc
   with kdissR_cc = 0.9314
157. R_cw35diss: R_cw35 => R_cw34
   rate = R_cw35 * 35 * kdissR_cw
   with kdissR_cw = 0.9314
158. R_ccw35diss: R_ccw35 => R_ccw34
   rate = R_ccw35 * 35 * kdissR_cc
   with kdissR_cc = 0.9314
159. R_cw36diss: R_cw36 => R_cw35
   rate = R_cw36 * 36 * kdissR_cw
   with kdissR_cw = 0.9314
160. R_ccw36diss: R_ccw36 => R_ccw35
   rate = R_ccw36 * 36 * kdissR_cc
   with kdissR_cc = 0.9314
161. R_cw37diss: R_cw37 => R_cw36
   rate = R_cw37 * 37 * kdissR_cw
   with kdissR_cw = 0.9314
162. R_ccw37diss: R_ccw37 => R_ccw36
   rate = R_ccw37 * 37 * kdissR_cc
   with kdissR_cc = 0.9314
163. R_cw38diss: R_cw38 => R_cw37
   rate = R_cw38 * 38 * kdissR_cw
   with kdissR_cw = 0.9314
164. R_ccw38diss: R_ccw38 => R_ccw37
   rate = R_ccw38 * 38 * kdissR_cc
   with kdissR_cc = 0.9314
165. R_cw39diss: R_cw39 => R_cw38
   rate = R_cw39 * 39 * kdissR_cw
   with kdissR_cw = 0.9314
166. R_ccw39diss: R_ccw39 => R_ccw38
   rate = R_ccw39 * 39 * kdissR_cc
   with kdissR_cc = 0.9314
167. R_cw40diss: R_cw40 => R_cw39
   rate = R_cw40 * 40 * kdissR_cw
   with kdissR_cw = 0.9314
168. R_ccw40diss: R_ccw40 => R_ccw39
   rate = R_ccw40 * 40 * kdissR_cc
   with kdissR_cc = 0.9314
169. R_cw41diss: R_cw41 => R_cw40
   rate = R_cw41 * 41 * kdissR_cw
   with kdissR_cw = 0.9314
170. R_ccw41diss: R_ccw41 => R_ccw40
   rate = R_ccw41 * 41 * kdissR_cc
   with kdissR_cc = 0.9314
171. R_cw42diss: R_cw42 => R_cw41
   rate = R_cw42 * 42 * kdissR_cw
   with kdissR_cw = 0.9314
172. R_ccw42diss: R_ccw42 => R_ccw41
   rate = R_ccw42 * 42 * kdissR_cc
   with kdissR_cc = 0.9314
173. R_cw43diss: R_cw43 => R_cw42
   rate = R_cw43 * 43 * kdissR_cw
   with kdissR_cw = 0.9314
174. R_ccw43diss: R_ccw43 => R_ccw42
   rate = R_ccw43 * 43 * kdissR_cc
   with kdissR_cc = 0.9314
175. R_cw44diss: R_cw44 => R_cw43
   rate = R_cw44 * 44 * kdissR_cw
   with kdissR_cw = 0.9314
176. R_ccw44diss: R_ccw44 => R_ccw43
   rate = R_ccw44 * 44 * kdissR_cc
   with kdissR_cc = 0.9314
177. R_cw0toC_cw0: R_cw0 => C_cw0
   rate = R_cw0 * k10_cw * exp(0 * R_cw)
   with k10_cw = 810000, R_cw = 0.6
178. R_ccw0toC_ccw0: R_ccw0 => C_ccw0
   rate = R_ccw0 * k10_cc * exp(0 * R_cc)
   with k10_cc = 810000, R_cc = 0.6
179. R_cw1toC_cw1: R_cw1 => C_cw1
   rate = R_cw1 * k10_cw * exp((-1) * R_cw)
   with k10_cw = 810000, R_cw = 0.6
180. R_ccw1toC_ccw1: R_ccw1 => C_ccw1
   rate = R_ccw1 * k10_cc * exp((-1) * R_cc)
   with k10_cc = 810000, R_cc = 0.6
181. R_cw2toC_cw2: R_cw2 => C_cw2
   rate = R_cw2 * k10_cw * exp((-2) * R_cw)
   with k10_cw = 810000, R_cw = 0.6
182. R_ccw2toC_ccw2: R_ccw2 => C_ccw2
   rate = R_ccw2 * k10_cc * exp((-2) * R_cc)
   with k10_cc = 810000, R_cc = 0.6
183. R_cw3toC_cw3: R_cw3 => C_cw3
   rate = R_cw3 * k10_cw * exp((-3) * R_cw)
   with k10_cw = 810000, R_cw = 0.6
184. R_ccw3toC_ccw3: R_ccw3 => C_ccw3
   rate = R_ccw3 * k10_cc * exp((-3) * R_cc)
   with k10_cc = 810000, R_cc = 0.6
185. R_cw4toC_cw4: R_cw4 => C_cw4
   rate = R_cw4 * k10_cw * exp((-4) * R_cw)
   with k10_cw = 810000, R_cw = 0.6
186. R_ccw4toC_ccw4: R_ccw4 => C_ccw4
   rate = R_ccw4 * k10_cc * exp((-4) * R_cc)
   with k10_cc = 810000, R_cc = 0.6
187. R_cw5toC_cw5: R_cw5 => C_cw5
   rate = R_cw5 * k10_cw * exp((-5) * R_cw)
   with k10_cw = 810000, R_cw = 0.6
188. R_ccw5toC_ccw5: R_ccw5 => C_ccw5
   rate = R_ccw5 * k10_cc * exp((-5) * R_cc)
   with k10_cc = 810000, R_cc = 0.6
189. R_cw6toC_cw6: R_cw6 => C_cw6
   rate = R_cw6 * k10_cw * exp((-6) * R_cw)
   with k10_cw = 810000, R_cw = 0.6
190. R_ccw6toC_ccw6: R_ccw6 => C_ccw6
   rate = R_ccw6 * k10_cc * exp((-6) * R_cc)
   with k10_cc = 810000, R_cc = 0.6
191. R_cw7toC_cw7: R_cw7 => C_cw7
   rate = R_cw7 * k10_cw * exp((-7) * R_cw)
   with k10_cw = 810000, R_cw = 0.6
192. R_ccw7toC_ccw7: R_ccw7 => C_ccw7
   rate = R_ccw7 * k10_cc * exp((-7) * R_cc)
   with k10_cc = 810000, R_cc = 0.6
193. R_cw8toC_cw8: R_cw8 => C_cw8
   rate = R_cw8 * k10_cw * exp((-8) * R_cw)
   with k10_cw = 810000, R_cw = 0.6
194. R_ccw8toC_ccw8: R_ccw8 => C_ccw8
   rate = R_ccw8 * k10_cc * exp((-8) * R_cc)
   with k10_cc = 810000, R_cc = 0.6
195. R_cw9toC_cw9: R_cw9 => C_cw9
   rate = R_cw9 * k10_cw * exp((-9) * R_cw)
   with k10_cw = 810000, R_cw = 0.6
196. R_ccw9toC_ccw9: R_ccw9 => C_ccw9
   rate = R_ccw9 * k10_cc * exp((-9) * R_cc)
   with k10_cc = 810000, R_cc = 0.6
197. R_cw10toC_cw10: R_cw10 => C_cw10
   rate = R_cw10 * k10_cw * exp((-10) * R_cw)
   with k10_cw = 810000, R_cw = 0.6
198. R_ccw10toC_ccw10: R_ccw10 => C_ccw10
   rate = R_ccw10 * k10_cc * exp((-10) * R_cc)
   with k10_cc = 810000, R_cc = 0.6
199. R_cw11toC_cw11: R_cw11 => C_cw11
   rate = R_cw11 * k10_cw * exp((-11) * R_cw)
   with k10_cw = 810000, R_cw = 0.6
200. R_ccw11toC_ccw11: R_ccw11 => C_ccw11
   rate = R_ccw11 * k10_cc * exp((-11) * R_cc)
   with k10_cc = 810000, R_cc = 0.6
201. R_cw12toC_cw12: R_cw12 => C_cw12
   rate = R_cw12 * k10_cw * exp((-12) * R_cw)
   with k10_cw = 810000, R_cw = 0.6
202. R_ccw12toC_ccw12: R_ccw12 => C_ccw12
   rate = R_ccw12 * k10_cc * exp((-12) * R_cc)
   with k10_cc = 810000, R_cc = 0.6
203. R_cw13toC_cw13: R_cw13 => C_cw13
   rate = R_cw13 * k10_cw * exp((-13) * R_cw)
   with k10_cw = 810000, R_cw = 0.6
204. R_ccw13toC_ccw13: R_ccw13 => C_ccw13
   rate = R_ccw13 * k10_cc * exp((-13) * R_cc)
   with k10_cc = 810000, R_cc = 0.6
205. R_cw14toC_cw14: R_cw14 => C_cw14
   rate = R_cw14 * k10_cw * exp((-14) * R_cw)
   with k10_cw = 810000, R_cw = 0.6
206. R_ccw14toC_ccw14: R_ccw14 => C_ccw14
   rate = R_ccw14 * k10_cc * exp((-14) * R_cc)
   with k10_cc = 810000, R_cc = 0.6
207. R_cw15toC_cw15: R_cw15 => C_cw15
   rate = R_cw15 * k10_cw * exp((-15) * R_cw)
   with k10_cw = 810000, R_cw = 0.6
208. R_ccw15toC_ccw15: R_ccw15 => C_ccw15
   rate = R_ccw15 * k10_cc * exp((-15) * R_cc)
   with k10_cc = 810000, R_cc = 0.6
209. R_cw16toC_cw16: R_cw16 => C_cw16
   rate = R_cw16 * k10_cw * exp((-16) * R_cw)
   with k10_cw = 810000, R_cw = 0.6
210. R_ccw16toC_ccw16: R_ccw16 => C_ccw16
   rate = R_ccw16 * k10_cc * exp((-16) * R_cc)
   with k10_cc = 810000, R_cc = 0.6
211. R_cw17toC_cw17: R_cw17 => C_cw17
   rate = R_cw17 * k10_cw * exp((-17) * R_cw)
   with k10_cw = 810000, R_cw = 0.6
212. R_ccw17toC_ccw17: R_ccw17 => C_ccw17
   rate = R_ccw17 * k10_cc * exp((-17) * R_cc)
   with k10_cc = 810000, R_cc = 0.6
213. R_cw18toC_cw18: R_cw18 => C_cw18
   rate = R_cw18 * k10_cw * exp((-18) * R_cw)
   with k10_cw = 810000, R_cw = 0.6
214. R_ccw18toC_ccw18: R_ccw18 => C_ccw18
   rate = R_ccw18 * k10_cc * exp((-18) * R_cc)
   with k10_cc = 810000, R_cc = 0.6
215. R_cw19toC_cw19: R_cw19 => C_cw19
   rate = R_cw19 * k10_cw * exp((-19) * R_cw)
   with k10_cw = 810000, R_cw = 0.6
216. R_ccw19toC_ccw19: R_ccw19 => C_ccw19
   rate = R_ccw19 * k10_cc * exp((-19) * R_cc)
   with k10_cc = 810000, R_cc = 0.6
217. R_cw20toC_cw20: R_cw20 => C_cw20
   rate = R_cw20 * k10_cw * exp((-20) * R_cw)
   with k10_cw = 810000, R_cw = 0.6
218. R_ccw20toC_ccw20: R_ccw20 => C_ccw20
   rate = R_ccw20 * k10_cc * exp((-20) * R_cc)
   with k10_cc = 810000, R_cc = 0.6
219. R_cw21toC_cw21: R_cw21 => C_cw21
   rate = R_cw21 * k10_cw * exp((-21) * R_cw)
   with k10_cw = 810000, R_cw = 0.6
220. R_ccw21toC_ccw21: R_ccw21 => C_ccw21
   rate = R_ccw21 * k10_cc * exp((-21) * R_cc)
   with k10_cc = 810000, R_cc = 0.6
221. R_cw22toC_cw22: R_cw22 => C_cw22
   rate = R_cw22 * k10_cw * exp((-22) * R_cw)
   with k10_cw = 810000, R_cw = 0.6
222. R_ccw22toC_ccw22: R_ccw22 => C_ccw22
   rate = R_ccw22 * k10_cc * exp((-22) * R_cc)
   with k10_cc = 810000, R_cc = 0.6
223. R_cw23toC_cw23: R_cw23 => C_cw23
   rate = R_cw23 * k10_cw * exp((-23) * R_cw)
   with k10_cw = 810000, R_cw = 0.6
224. R_ccw23toC_ccw23: R_ccw23 => C_ccw23
   rate = R_ccw23 * k10_cc * exp((-23) * R_cc)
   with k10_cc = 810000, R_cc = 0.6
225. R_cw24toC_cw24: R_cw24 => C_cw24
   rate = R_cw24 * k10_cw * exp((-24) * R_cw)
   with k10_cw = 810000, R_cw = 0.6
226. R_ccw24toC_ccw24: R_ccw24 => C_ccw24
   rate = R_ccw24 * k10_cc * exp((-24) * R_cc)
   with k10_cc = 810000, R_cc = 0.6
227. R_cw25toC_cw25: R_cw25 => C_cw25
   rate = R_cw25 * k10_cw * exp((-25) * R_cw)
   with k10_cw = 810000, R_cw = 0.6
228. R_ccw25toC_ccw25: R_ccw25 => C_ccw25
   rate = R_ccw25 * k10_cc * exp((-25) * R_cc)
   with k10_cc = 810000, R_cc = 0.6
229. R_cw26toC_cw26: R_cw26 => C_cw26
   rate = R_cw26 * k10_cw * exp((-26) * R_cw)
   with k10_cw = 810000, R_cw = 0.6
230. R_ccw26toC_ccw26: R_ccw26 => C_ccw26
   rate = R_ccw26 * k10_cc * exp((-26) * R_cc)
   with k10_cc = 810000, R_cc = 0.6
231. R_cw27toC_cw27: R_cw27 => C_cw27
   rate = R_cw27 * k10_cw * exp((-27) * R_cw)
   with k10_cw = 810000, R_cw = 0.6
232. R_ccw27toC_ccw27: R_ccw27 => C_ccw27
   rate = R_ccw27 * k10_cc * exp((-27) * R_cc)
   with k10_cc = 810000, R_cc = 0.6
233. R_cw28toC_cw28: R_cw28 => C_cw28
   rate = R_cw28 * k10_cw * exp((-28) * R_cw)
   with k10_cw = 810000, R_cw = 0.6
234. R_ccw28toC_ccw28: R_ccw28 => C_ccw28
   rate = R_ccw28 * k10_cc * exp((-28) * R_cc)
   with k10_cc = 810000, R_cc = 0.6
235. R_cw29toC_cw29: R_cw29 => C_cw29
   rate = R_cw29 * k10_cw * exp((-29) * R_cw)
   with k10_cw = 810000, R_cw = 0.6
236. R_ccw29toC_ccw29: R_ccw29 => C_ccw29
   rate = R_ccw29 * k10_cc * exp((-29) * R_cc)
   with k10_cc = 810000, R_cc = 0.6
237. R_cw30toC_cw30: R_cw30 => C_cw30
   rate = R_cw30 * k10_cw * exp((-30) * R_cw)
   with k10_cw = 810000, R_cw = 0.6
238. R_ccw30toC_ccw30: R_ccw30 => C_ccw30
   rate = R_ccw30 * k10_cc * exp((-30) * R_cc)
   with k10_cc = 810000, R_cc = 0.6
239. R_cw31toC_cw31: R_cw31 => C_cw31
   rate = R_cw31 * k10_cw * exp((-31) * R_cw)
   with k10_cw = 810000, R_cw = 0.6
240. R_ccw31toC_ccw31: R_ccw31 => C_ccw31
   rate = R_ccw31 * k10_cc * exp((-31) * R_cc)
   with k10_cc = 810000, R_cc = 0.6
241. R_cw32toC_cw32: R_cw32 => C_cw32
   rate = R_cw32 * k10_cw * exp((-32) * R_cw)
   with k10_cw = 810000, R_cw = 0.6
242. R_ccw32toC_ccw32: R_ccw32 => C_ccw32
   rate = R_ccw32 * k10_cc * exp((-32) * R_cc)
   with k10_cc = 810000, R_cc = 0.6
243. R_cw33toC_cw33: R_cw33 => C_cw33
   rate = R_cw33 * k10_cw * exp((-33) * R_cw)
   with k10_cw = 810000, R_cw = 0.6
244. R_ccw33toC_ccw33: R_ccw33 => C_ccw33
   rate = R_ccw33 * k10_cc * exp((-33) * R_cc)
   with k10_cc = 810000, R_cc = 0.6
245. R_cw34toC_cw34: R_cw34 => C_cw34
   rate = R_cw34 * k10_cw * exp((-34) * R_cw)
   with k10_cw = 810000, R_cw = 0.6
246. R_ccw34toC_ccw34: R_ccw34 => C_ccw34
   rate = R_ccw34 * k10_cc * exp((-34) * R_cc)
   with k10_cc = 810000, R_cc = 0.6
247. R_cw35toC_cw35: R_cw35 => C_cw35
   rate = R_cw35 * k10_cw * exp((-35) * R_cw)
   with k10_cw = 810000, R_cw = 0.6